TREH (Homo sapiens): relations recorded in HumanCyc
The pairs below are inferred automatically from reactions and complexes. Any citations are for those, not for the pair itself.

TREH catalyses a step that precedes the step catalysed by GALM [PMID 9427547, 12753898].